GALNS: pathway-derived functional interactions
Reactome functional interaction network. Organism: Homo sapiens.

- GALNS is acted on by [expression control] SP1.